1'-[1,2-di-(9Z,12Z-octadecadienoyl)-sn-glycero-3-phospho]-3'-[1-(9Z,12Z-octadecadienoyl)-sn-glycero-3-phospho]-glycerol (cpd41214) in ModelSEED biochemistry

formula C63H110O16P2, charge -2; SMILES CCCCC/C=C\C/C=C\CCCCCCCC(=O)OC[C@@H](O)COP(=O)([O-])OCC(O)COP(=O)([O-])OC[C@@H](COC(=O)CCCCCCC/C=C\C/C=C\CCCCC)OC(=O)CCCCCCC/C=C\C/C=C\CCCCC; InChIKey XGVZPSSAPUZKKQ-GJZMZSJTSA-L

Synonyms: (2R)-2,3-bis[(9Z,12Z)-octadeca-9,12-dienoyloxy]propyl (2R)-2-hydroxy-3-[(9Z,12Z)-octadeca-9,12-dienoyloxy]propyl 2-hydroxypropane-1,3-diyl bis(phosphate); 1'-[1,2-dilinoleoyl-sn-glycero-3-phospho]-3'-[1-linoleoyl-sn-glycero-3-phospho]-glycerol(2-); trilinoleoyl MLCL(2-)

ChEBI 83580

Formed in:
- 1',3'-bis-[1,2-di-(9Z,12Z-octadecadienoyl)-sn-glycero-3-phospho]-glycerol + 1'-[1-(9Z,12Z-octadecadienoyl)-2-(9Z-octadecenoyl)-sn-glycero-3-phospho]-3'-[1-(9Z,12Z-octadecadienoyl)-sn-glycero-3-phospho]-glycerol <=> 1'-[1,2-di-(9Z,12Z-octadecadienoyl)-sn-glycero-3-phospho]-3'-[1-(9Z,12Z-octadecadienoyl)-sn-glycero-3-phospho]-glycerol + 1'-[1,2-di-(9Z,12Z-octadecadienoyl)-sn-glycero-3-phospho]-3'-[1-(9Z,12Z-octadecadienoyl)-2-(9Z-octadecenoyl)-sn-glycero-3-phospho]-glycerol (rxn51798)
- H2O + 1',3'-bis-[1,2-di-(9Z,12Z-octadecadienoyl)-sn-glycero-3-phospho]-glycerol => H+ + Linoleate + 1'-[1,2-di-(9Z,12Z-octadecadienoyl)-sn-glycero-3-phospho]-3'-[1-(9Z,12Z-octadecadienoyl)-sn-glycero-3-phospho]-glycerol (rxn53363)
- 1-14:0-2-lysophosphatidylcholine + 1',3'-bis-[1,2-di-(9Z,12Z-octadecadienoyl)-sn-glycero-3-phospho]-glycerol <=> 1'-[1,2-di-(9Z,12Z-octadecadienoyl)-sn-glycero-3-phospho]-3'-[1-(9Z,12Z-octadecadienoyl)-sn-glycero-3-phospho]-glycerol + 1-tetradecanoyl-2-(9Z,12Z-octadecadienoyl)-sn-glycero-3-phosphocholine (rxn56327)
- 1-nonadecanoyl-sn-glycero-3-phosphocholine + 1',3'-bis-[1,2-di-(9Z,12Z-octadecadienoyl)-sn-glycero-3-phospho]-glycerol <=> 1-nonadecanoyl-2-(9Z,12Z-octadecadienoyl)-sn-glycero-3-phosphocholine + 1'-[1,2-di-(9Z,12Z-octadecadienoyl)-sn-glycero-3-phospho]-3'-[1-(9Z,12Z-octadecadienoyl)-sn-glycero-3-phospho]-glycerol (rxn56333)
Consumed in:
- Linoleoyl-CoA + 1'-[1,2-di-(9Z,12Z-octadecadienoyl)-sn-glycero-3-phospho]-3'-[1-(9Z,12Z-octadecadienoyl)-sn-glycero-3-phospho]-glycerol <=> CoA + 1',3'-bis-[1,2-di-(9Z,12Z-octadecadienoyl)-sn-glycero-3-phospho]-glycerol (rxn51770)
- Oleoyl-CoA + 1'-[1,2-di-(9Z,12Z-octadecadienoyl)-sn-glycero-3-phospho]-3'-[1-(9Z,12Z-octadecadienoyl)-sn-glycero-3-phospho]-glycerol <=> CoA + 1'-[1,2-di-(9Z,12Z-octadecadienoyl)-sn-glycero-3-phospho]-3'-[1-(9Z,12Z-octadecadienoyl)-2-(9Z-octadecenoyl)-sn-glycero-3-phospho]-glycerol (rxn51771)
- Palmitoyl-CoA + 1'-[1,2-di-(9Z,12Z-octadecadienoyl)-sn-glycero-3-phospho]-3'-[1-(9Z,12Z-octadecadienoyl)-sn-glycero-3-phospho]-glycerol <=> CoA + 1'-[1,2-di-(9Z,12Z-octadecadienoyl)-sn-glycero-3-phospho]-3'-[1-(9Z,12Z-octadecadienoyl)-2-hexadecanoyl-sn-glycero-3-phospho]-glycerol (rxn51772)
- 1-16:0-2-18:2-phosphatidylcholine + 1'-[1,2-di-(9Z,12Z-octadecadienoyl)-sn-glycero-3-phospho]-3'-[1-(9Z,12Z-octadecadienoyl)-sn-glycero-3-phospho]-glycerol <=> 1-Palmitoylglycerophosphocholine + 1',3'-bis-[1,2-di-(9Z,12Z-octadecadienoyl)-sn-glycero-3-phospho]-glycerol (rxn51796)
- 1,2-(9Z,12Z-octadecadienoyl)-sn-glycero-3-phosphocholine + 1'-[1,2-di-(9Z,12Z-octadecadienoyl)-sn-glycero-3-phospho]-3'-[1-(9Z,12Z-octadecadienoyl)-sn-glycero-3-phospho]-glycerol <=> 1-Linoleoylglycerophosphocholine + 1',3'-bis-[1,2-di-(9Z,12Z-octadecadienoyl)-sn-glycero-3-phospho]-glycerol (rxn56319)
- 1,2-(9Z-octadecenoyl)-sn-glycero-3-phosphocholine + 1'-[1,2-di-(9Z,12Z-octadecadienoyl)-sn-glycero-3-phospho]-3'-[1-(9Z,12Z-octadecadienoyl)-sn-glycero-3-phospho]-glycerol <=> 1-Oleoylglycerophosphocholine + 1'-[1,2-di-(9Z,12Z-octadecadienoyl)-sn-glycero-3-phospho]-3'-[1-(9Z,12Z-octadecadienoyl)-2-(9Z-octadecenoyl)-sn-glycero-3-phospho]-glycerol (rxn56408)